Pathway: protoheme biosynthesis
Organism: Prochlorococcus marinus (strain NATL1A)

Class: Porphyrin-containing compound metabolism

Sub-pathway: protoheme from protoporphyrin-IX
Step 1 of 1: Ferrochelatase, gene hemH (NATL1_05821), UniProt A2C0Y4, EC 4.98.1.1
  heme b + 2 H(+) = protoporphyrin IX + Fe(2+) [RHEA:22584]
  Location: Cytoplasm
  Function: Catalyzes the ferrous insertion into protoporphyrin IX.
  Evidence for the pathway: by sequence model
